Equation: all-trans-decaprenyl diphosphate + 1,4-dihydroxy-2-naphthoate + H(+) = 2-demethylmenaquinol-10 + CO2 + diphosphate
Left side:
- all-trans-decaprenyl diphosphate [all-trans-decaprenyl diphosphate(3−)]: CHEBI:60721; formula C50H81O7P2, charge -3; SMILES CC(C)=CCC/C(C)=C/CC/C(C)=C/CC/C(C)=C/CC/C(C)=C/CC/C(C)=C/CC/C(C)=C/CC/C(C)=C/CC/C(C)=C/CC/C(C)=C/COP(=O)([O-])OP(=O)([O-])[O-]
- 1,4-dihydroxy-2-naphthoate: CHEBI:11173; formula C11H7O4, charge -1; SMILES O=C([O-])c1cc(O)c2ccccc2c1O
- H(+) [hydron]: CHEBI:15378; formula H, charge 1; SMILES [H+]
Right side:
- 2-demethylmenaquinol-10: CHEBI:84546; formula C60H88O2, charge 0; SMILES CC(C)=CCC/C(C)=C/CC/C(C)=C/CC/C(C)=C/CC/C(C)=C/CC/C(C)=C/CC/C(C)=C/CC/C(C)=C/CC/C(C)=C/CC/C(C)=C/Cc1cc(O)c2ccccc2c1O
- CO2 [carbon dioxide]: CHEBI:16526; formula CO2, charge 0; SMILES O=C=O
- diphosphate [diphosphate(3−)]: CHEBI:33019; formula HO7P2, charge -3; SMILES O=P([O-])([O-])OP(=O)([O-])O
Reaction SMILES (left to right): CC(C)=CCC/C(C)=C/CC/C(C)=C/CC/C(C)=C/CC/C(C)=C/CC/C(C)=C/CC/C(C)=C/CC/C(C)=C/CC/C(C)=C/CC/C(C)=C/COP(=O)([O-])OP(=O)([O-])[O-].O=C([O-])C1=C(O)C2=C(C=CC=C2)C(O)=C1.[H+]>>CC(C)=CCC/C(C)=C/CC/C(C)=C/CC/C(C)=C/CC/C(C)=C/CC/C(C)=C/CC/C(C)=C/CC/C(C)=C/CC/C(C)=C/CC/C(C)=C/CC1=C(O)C2=CC=CC=C2C(O)=C1.O=C=O.O=P([O-])([O-])OP(=O)([O-])O
Status: approved, chemically balanced.
Specific form of: an all-trans-polyprenyl diphosphate + 1,4-dihydroxy-2-naphthoate + H(+) = a 2-demethylmenaquinol + CO2 + diphosphate (RHEA:26478)

Enzyme classification: EC 2.5.1.74, 1,4-dihydroxy-2-naphthoate polyprenyltransferase
Gene Ontology function: GO:0046428 1,4-dihydroxy-2-naphthoate polyprenyltransferase activity
Cross-references: MetaCyc RXN-9358
Rhea entry RHEA:44808.
